N4BP1 (NEDD4 binding protein 1)
Signalling relations curated in SPIKE. Organism: Homo sapiens.

- Upstream: ATM regulates (effect not stated) N4BP1 by phosphorylation [Matsuoka 2007, PMID 17525332]
- Downstream: N4BP1 inhibits (-) ITCH by physical interaction [Oberst 2007, PMID 17592138]